Pathway figure: Illustration of miRNA biogenesis pathway and mode of gene regulation
Paper: Emerging Role of mTOR Signaling-Related miRNAs in Cardiovascular Diseases. Arun Samidurai, et al. Oxid Med Cell Longev. 2018;2018:6141902. PMC6165581, F2
Possible Homo sapiens genes, matched automatically to the figure's text: AGO2, DROSHA, DGCR8, RAN

Caption: Illustration of miRNA biogenesis pathway and mode of gene regulation. RNA polymerase (RNA-Pol); Drosha; DiGeorge syndrome critical region-8 (DGCR8); guanosine triphosphate (GTP); RAs-related nuclear protein (Ran); human immunodeficiency virus trans-activating response RNA-binding protein (TRBP); argonaute 2 (Ago2); RNA-induced silencing complex (RISC); protein kinase RNA activator (PACT); open reading frame (ORF); 3′ untranslated region (3′UTR).
